MAN2A2: innate immunity interactions
Curated in InnateDB. Organism: Homo sapiens.

- MAN2A2 interacts with IKBKAP (physical association). two hybrid, PMID 16169070